Pathway figure: The aryl hydrocarbon receptor (Ahr)-aryl hydrocarbon receptor nuclear translocator (ARNT)-CYP450 signaling pathway and its proposed role in drug-induced pulmonary arterial hypertension (D-PAH)
Paper: Drug-induced pulmonary arterial hypertension: a primer for clinicians and scientists. Mark E. Orcholski, et al. Am J Physiol Lung Cell Mol Physiol. 2018 Jun 1;314(6):L967-L983. PMC6032070, F4
